Pathway: L-histidine biosynthesis
Organism: Prochlorococcus marinus (strain MIT 9515)

Class: Amino-acid biosynthesis

Sub-pathway: L-histidine from 5-phospho-alpha-D-ribose 1-diphosphate
Step 1 of 9: ATP phosphoribosyltransferase, gene hisG (P9515_06241), UniProt A2BVM2, EC 2.4.2.17
  1-(5-phospho-beta-D-ribosyl)-ATP + diphosphate = 5-phospho-alpha-D-ribose 1-diphosphate + ATP [RHEA:18473]
  Location: Cytoplasm
  Function: Catalyzes the condensation of ATP and 5-phosphoribose 1-diphosphate to form N'-(5'-phosphoribosyl)-ATP (PR-ATP). Has a crucial role in the pathway because the rate of histidine biosynthesis seems to be controlled primarily by regulation of HisG enzymatic activity.
  Evidence for the pathway: by sequence model
Step 4 of 9: 1-(5-phosphoribosyl)-5-[(5-phosphoribosylamino)methylideneamino] imidazole-4-carboxamide isomerase, gene hisA (P9515_07851), UniProt A2BW33, EC 5.3.1.16
  1-(5-phospho-beta-D-ribosyl)-5-[(5-phospho-beta-D-ribosylamino)methylideneamino]imidazole-4-carboxamide = 5-[(5-phospho-1-deoxy-D-ribulos-1-ylimino)methylamino]-1-(5-phospho-beta-D-ribosyl)imidazole-4-carboxamide [RHEA:15469]
  Location: Cytoplasm
  Evidence for the pathway: by sequence model
Step 5 of 9: Imidazole glycerol phosphate synthase subunit HisF, gene hisF (P9515_04921), UniProt A2BV90, EC 4.3.2.10
  5-[(5-phospho-1-deoxy-D-ribulos-1-ylimino)methylamino]-1-(5-phospho-beta-D-ribosyl)imidazole-4-carboxamide + L-glutamine = D-erythro-1-(imidazol-4-yl)glycerol 3-phosphate + 5-amino-1-(5-phospho-beta-D-ribosyl)imidazole-4-carboxamide + L-glutamate + H(+) [RHEA:24793]
  Location: Cytoplasm
  Evidence for the pathway: by sequence model
Step 6 of 9: Imidazoleglycerol-phosphate dehydratase, gene hisB (P9515_03141), UniProt A2BUR2, EC 4.2.1.19
  D-erythro-1-(imidazol-4-yl)glycerol 3-phosphate = 3-(imidazol-4-yl)-2-oxopropyl phosphate + H2O [RHEA:11040]
  Location: Cytoplasm
  Evidence for the pathway: by sequence model
